muconate cycloisomerase (anti) (EC 5.5.1.1): catalytic mechanism

Enzymes in the muconate cycloisomerase (anti) family catalyse the conversion of cis,cis-muconate to muconolactone, in the beta-ketoadipate pathway. Although the enzymes in this family catalyse the same reaction as those in the muconate cycloisomerase (syn) family, the two families use stereochemically distinct mechanisms, and may have evolved independently within the Enolase Superfamily.
Reference protein: A0QTN8
Reaction: cis,cis-muconate (CHEBI:32379) + hydron (CHEBI:15378) => (S)-5-oxo-2,5-dihydro-2-furylacetate (CHEBI:58736)

Catalytic residues:
- Lys162 (Lys162 in PDB 3dg6 chain A, CATH 3.20.20.120): proton shuttle (general acid/base)
- Asp191 (Asp191 in PDB 3dg6 chain A, CATH 3.20.20.120): metal ligand
- Gln294 (Gln294 in PDB 3dg6 chain A, CATH 3.20.20.120): electrostatic stabiliser
- Glu217 (Glu217 in PDB 3dg6 chain A, CATH 3.20.20.120): metal ligand
- Asp242 (Asp242 in PDB 3dg6 chain A, CATH 3.20.20.120): metal ligand
- Lys266 (Lys266 in PDB 3dg6 chain A, CATH 3.20.20.120): electrostatic stabiliser

Mechanism proposal 1 (rating 3 of 3): The mechanism is thought to be broadly similar to the syn muconate cycloisomerase (M269): (1) addition of the distal carboxylate to the same face of the proximal double bond to form the enolate intermediate that is stabilised by coordination to the essential Mg(II) as well as proximity to the Lys at the end of the sixth beta-strand. (2) protonation of the intermediate, albeit on opposite faces, by the conserved Lys acid catalyst at the end of the second beta-strand as the result of the differing binding geometries for the cis,cis-muconate substrate.
Step 1. 
References: Evolution of Enzymatic Activities in the Enolase Superfamily: Stereochemically Distinct Mechanisms in Two Families ofcis,cis-Muconate Lactonizing Enzymes†‡ (PMID:19220063); Insight into the reaction mechanism of cis,cis-muconate lactonizing enzymes: a DFT QM/MM study. (PMID:21541743)
